Biotransformation rule bt0254: vic-Dihydroxyaromatic -> intradiol ring cleavage (EAWAG-BBD)

vic-Dihydroxypyridine -> intradiol ring cleavage
Aerobic Likelihood: Likely
EAWAG-BBD Reaction(s):
- Anthracene-1,2-diol (Oc1ccc2cc3ccccc3cc2c1O) + O2 => 3-[(Z)-2-carboxyvinyl]-2-naphthoate ([O-]C(=O)\C=C/c1cc2ccccc2cc1C([O-])=O); catalysed by anthracene-1,2-diol 1,2-dioxygenase (EC 1.13.11.-); reference: Dean-Ross D, Moody JD, Freeman JP, Doerge DR, Cerniglia CE. FEMS Microbiol Lett (2001) 204(1): 205-11.
- 1,2,4-Benzenetriol (Oc1ccc(O)c(O)c1) + O2 => Maleylacetate ([O-]C(=O)CC(=O)\C=C/C([O-])=O); catalysed by hydroxyquinol 1,2-dioxygenase (EC 1.13.11.37); rule bt0044: Enol to Keto; reference: Jain RK, Dreisbach JH, Spain JC. Appl Environ Microbiol (1994) 60(8): 3030-2.
- Catechol (Oc1ccccc1O) + O2 => cis,cis-Muconate ([O-]C(=O)\C=C/C=C\C([O-])=O) + 2H+; catalysed by catechol 1,2-dioxygenase (EC 1.13.11.1); reference: Ngai KL, Neidle EL, Ornston LN. Methods Enzymol (1990) 188: 122-6.
- 3-Chlorocatechol (Oc1cccc(Cl)c1O) + O2 => 2-Chloro-cis,cis-muconate ([O-]C(=O)\C=C/C=C(/Cl)C([O-])=O) + 2H+; catalysed by catechol 1,2-dioxygenase (EC 1.13.11.1); reference: Broderick JB, O'Halloran TV. Biochemistry (1991) 30(29): 7349-58.
- 4-Chlorocatechol (Oc1ccc(Cl)cc1O) + O2 => 3-Chloro-cis,cis-muconate ([O-]C(=O)\C=C/C(/Cl)=C\C([O-])=O) + 2H+; catalysed by catechol 1,2-dioxygenase (EC 1.13.11.1); reference: Balajee S, Mahadevan A. Xenobiotica (1990) 20(6): 607-17.
- 4,6-Dichloro-3-methylcatechol (Cc1c(Cl)cc(Cl)c(O)c1O) + O2 => 3,5-Dichloro-3-methyl-cis,cis-muconate (C\C(C([O-])=O)=C(/Cl)\C=C(\Cl)C([O-])=O) + 2H+; catalysed by 4,6-dichloro-3-methylcatechol 1,2-dioxygenase (EC 1.13.11.-); reference: Pollmann K, Kaschabek S, Wray V, Reineke W, Pieper DH. J Bacteriol (2002) 184(19): 5261-74.
- 3,5-Dichlorocatechol (Oc1cc(Cl)cc(Cl)c1O) + O2 => 2,4-Dichloro-cis,cis-muconate ([O-]C(=O)\C=C(\Cl)/C=C(/Cl)C([O-])=O) + 2H+; catalysed by 3,5-dichlorocatechol 1,2-dioxygenase (EC 1.13.11.-); reference: Bhat MA, Ishida T, Horiike K, Vaidyanathan CS, Nozaki M. Arch Biochem Biophys (1993) 300(2): 738-46.
- 3,6-Dichlorocatechol (Oc1c(O)c(Cl)ccc1Cl) + O2 => 2,5-Dichloro-cis,cis-muconate ([O-]C(=O)C(\Cl)=C/C=C(/Cl)C([O-])=O) + 2H+; catalysed by 3,6-dichlorocatechol 1,2-dioxygenase (EC 1.13.11.-); reference: Spiess E, Sommer C, Gorisch H. Appl Environ Microbiol (1995) 61(11): 3884-8.
- 6,7-Dihydroxy-2-mercaptobenzothiazole (Oc1ccc2nc(S)sc2c1O) + O2 => 4-[2-Carboxylatovinyl]-2-mercaptothiazole-5-carboxylate ([O-]C(=O)\C=C/c1nc(S)sc1C([O-])=O) + 2H+; catalysed by catechol 1,2-dioxygenase (EC 1.13.11.1); reference: Haroune N, Combourieu B, Besse P, Sancelme M, Kloepfer A, Reemtsma T, De Wever H, Delort AM. Appl Environ Microbiol (2004) 70(10): 6315-9.
- 4,5-Dihydroxybenzo(a)pyrene (Oc1c(O)c2cc3ccccc3c3ccc4cccc1c4c23) + O2 => 4,5-Chrysenedicarboxylate ([O-]C(=O)c1cccc2ccc3c4ccccc4cc(C([O-])=O)c3c12); catalysed by 4,5-dihydroxybenzo(a)pyrene dioxygenase (EC 1.13.11.-); reference: Moody JD, Freeman JP, Fu PP, Cerniglia CE. Appl Environ Microbiol (2004) 70(1): 340-5.
- 3,4-Dihydroxybenzoate (Oc1ccc(cc1O)C([O-])=O) + O2 => 3-Carboxy-cis,cis-muconate ([O-]C(=O)\C=C/C(=C\C([O-])=O)/C([O-])=O); catalysed by protocatechuate 3,4-dioxygenase (EC 1.13.11.3); reference: Ohlendorf DH, Lipscomb JD, Weber PC. Nature (1988) 336(6197): 403-5.
- 4,5-Dihydroxypyrene (Oc1c(O)c2cccc3ccc4cccc1c4c23) + O2 => Phenanthrene-4,5-dicarboxylate ([O-]C(=O)c1cccc2ccc3cccc(C([O-])=O)c3c12) + 2H+; catalysed by 4,5-dihydroxypyrene dioxygenase (EC 1.13.11.-); reference: Vila J, Lopez Z, Sabate J, Minguillon C, Solanas AM, Grifoll M. Appl Environ Microbiol (2001) 67(12): 5497-505.
- 3-Fluorocatechol (Oc1cccc(F)c1O) + O2 => 2-Fluoro-cis,cis-muconate ([O-]C(=O)\C=C/C=C(/F)C([O-])=O) + 2H+; catalysed by catechol 1,2-dioxygenase (EC 1.13.11.1); reference: Schreiber A, Hellwig M, Dorn E, Reineke W, Knackmuss HJ. Appl Environ Microbiol (1980) 39(1): 58-67.
- 4-Fluorocatechol (Oc1ccc(F)cc1O) + O2 => 3-Fluoro-cis,cis-muconate ([O-]C(=O)\C=C/C(/F)=C\C([O-])=O) + 2H+; catalysed by catechol 1,2-dioxygenase (EC 1.13.11.1); reference: Schreiber A, Hellwig M, Dorn E, Reineke W, Knackmuss HJ. Appl Environ Microbiol (1980) 39(1): 58-67.
- 4-Sulfocatechol (Oc1ccc(cc1O)S([O-])(=O)=O) + O2 => 3-Sulfomuconate ([O-]C(=O)\C=C/C(=C\C([O-])=O)/S([O-])(=O)=O); catalysed by protocatechuate 3,4-dioxygenase typeII (EC 1.13.11.-); reference: Blumel S, Contzen M, Lutz M, Stolz A, Knackmuss HJ. Appl Environ Microbiol (1998) 64(6): 2315-7.
- Tetrachlorocatechol (Oc1c(O)c(Cl)c(Cl)c(Cl)c1Cl) + O2 => Tetrachloro-cis,cis-muconate ([O-]C(=O)C(\Cl)=C(\Cl)/C(/Cl)=C(/Cl)C([O-])=O); catalysed by catechol 1,2-dioxygenase (EC 1.13.11.1); reference: Potrawfke T, Armengaud J, Wittich RM. J Bacteriol (2001) 183(3): 997-1011.
- 3,4,6-Trichlorocatechol (Oc1c(O)c(Cl)c(Cl)cc1Cl) + O2 => 2,3,5-Trichloro-cis,cis-muconate ([O-]C(=O)C(\Cl)=C/C(/Cl)=C(/Cl)C([O-])=O) + 2H+; catalysed by catechol 1,2-dioxygenase (EC 1.13.11.1); reference: van der Meer JR, van Neerven AR, de Vries EJ, de Vos WM, Zehnder AJ. J Bacteriol (1991) 173(1): 6-15.
- 2,6,7-Trihydroxybenzothiazole (Oc1nc2ccc(O)c(O)c2s1) + O2 => 4-[2-Carboxylatovinyl]-2-hydroxythiazole-5-carboxylate (Oc1nc(\C=C/C([O-])=O)c(s1)C([O-])=O) + 2H+; catalysed by catechol 1,2-dioxygenase (EC 1.13.11.1); reference: Haroune N, Combourieu B, Besse P, Sancelme M, Reemtsma T, Kloepfer A, Diab A, Knapp JS, Baumberg S, Delort AM. Appl Environ Microbiol (2002) 68(12): 6114-20.
- 2,3,6-Trihydroxypyridine (Oc1ccc(O)c(O)n1) + O2 + H+ => Maleamate (NC(=O)\C=C/C([O-])=O) + 2H+ + CO2; catalysed by no enzyme named; via [(2Z,4E)-4-(carboxylatoimino)-4-hydroxybut-2-enoate]; rule bt0280: N-carboxylate Amide to Amide + CO2; reference: Gherna RL, Richardson SH, Rittenberg SC. J Biol Chem (1965) 240(9): 3669-74.
Comments:
This rule does not handle 2,3-dihydroxy linear polyaromatics such as 2,3-dihydroxynaphthalene, 3-methylcatechol, 3-sulfocatechol, 3-fluorocatechol, 4-C-substituted catechol, 3,4-dihydroxyphenylacetate or 2,3,5-trihydroxytoluene derivatives. Though certain compounds are predicted as being cleaved exclusively by an intradiol or by an extradiol pathway, this does not mean that they can never be cleaved by the other pathway in certain environments or by certain organisms.
Similarities:
bt0008: vic-Dihydroxybenzenoid --> extradiol ring cleavage
bt0041: 1-Amino-2-hydroxy-3-unsubstituted benzenoid --> distal extradiol ring cleavage
bt0297: Hydroquinone derivative --> cis,cis-4-Ketomuconic semialdehyde derivative
Enzymes whose known reactions match this rule in silico (enviLink):  (EC 1.13.11.-); catechol 1,2-dioxygenase (EC 1.13.11.1); protocatechuate 3,4-dioxygenase (EC 1.13.11.3); pyrogallol 1,2-oxygenase (EC 1.13.11.35); hydroxyquinol 1,2-dioxygenase (EC 1.13.11.37); gallate dioxygenase (EC 1.13.11.57); protocatechuate 4,5-dioxygenase (EC 1.13.11.8).